Transport, Inner Membrane in Escherichia coli O26:H11 str. 11368 (part 2 of 3)
Subsystem of iECO26_1355, a genome-scale metabolic model of Escherichia coli O26:H11 str. 11368. It holds 329 reactions and 241 genes.

115. D-glucosamine transport via PEP:Pyr PTS (periplasm) (GAMptspp)
   D-Glucosamine [periplasm] + Phosphoenolpyruvate [cytosol] => D-Glucosamine 6-phosphate [cytosol] + Pyruvate [cytosol]
   Genes: manX [ECO26_2587] and manY [ECO26_2588] and manZ [ECO26_2589] and ptsH [ECO26_3468] and ptsI [ECO26_3469]

116. Sn-glycerol-3-phosphocholine transport via ABC system (periplasm) (G3PCabcpp)
   ATP [cytosol] + Sn-Glycero-3-phosphocholine [periplasm] + H2O [cytosol] => ADP [cytosol] + Sn-Glycero-3-phosphocholine [cytosol] + H+ [cytosol] + Phosphate [cytosol]
   Genes: ugpA [ECO26_4539] and ugpB [ECO26_4540] and ugpC [ECO26_4537] and ugpE [ECO26_4538]

117. Sn-glycerol-3-phosphoethanolamine transport via ABC system (periplasm) (G3PEabcpp)
   ATP [cytosol] + Sn-Glycero-3-phosphoethanolamine [periplasm] + H2O [cytosol] => ADP [cytosol] + Sn-Glycero-3-phosphoethanolamine [cytosol] + H+ [cytosol] + Phosphate [cytosol]
   Genes: ugpA [ECO26_4539] and ugpB [ECO26_4540] and ugpC [ECO26_4537] and ugpE [ECO26_4538]

118. Sn-glycerol-3-phosphoglycerol transport via ABC system (periplasm) (G3PGabcpp)
   ATP [cytosol] + Glycerophosphoglycerol [periplasm] + H2O [cytosol] => ADP [cytosol] + Glycerophosphoglycerol [cytosol] + H+ [cytosol] + Phosphate [cytosol]
   Genes: ugpA [ECO26_4539] and ugpB [ECO26_4540] and ugpC [ECO26_4537] and ugpE [ECO26_4538]

119. Sn-glycerol-3-phosphoethanolamine transport via ABC system (periplasm) (G3PIabcpp)
   ATP [cytosol] + Sn-Glycero-3-phospho-1-inositol [periplasm] + H2O [cytosol] => ADP [cytosol] + Sn-Glycero-3-phospho-1-inositol [cytosol] + H+ [cytosol] + Phosphate [cytosol]
   Genes: ugpA [ECO26_4539] and ugpB [ECO26_4540] and ugpC [ECO26_4537] and ugpE [ECO26_4538]

120. Sn-glycerol-3-phosphoserine transport via ABC system (periplasm) (G3PSabcpp)
   ATP [cytosol] + Glycerophosphoserine [periplasm] + H2O [cytosol] => ADP [cytosol] + Glycerophosphoserine [cytosol] + H+ [cytosol] + Phosphate [cytosol]
   Genes: ugpA [ECO26_4539] and ugpB [ECO26_4540] and ugpC [ECO26_4537] and ugpE [ECO26_4538]

121. Cyanate transport via proton symport (periplasm) (CYNTt2pp)
   Cyanate [periplasm] + H+ [periplasm] => Cyanate [cytosol] + H+ [cytosol]
   Genes: cynX [ECO26_0378]

122. Glucose-6-phosphate transport via phosphate antiport (periplasm) (G6Pt6_2pp)
   D-Glucose 6-phosphate [periplasm] + 2 Phosphate [cytosol] => D-Glucose 6-phosphate [cytosol] + 2 Phosphate [periplasm]
   Genes: uhpT [ECO26_4917]

123. D-gluconate transport via proton symport, reversible (periplasm) (GLCNt2rpp)
   D-Gluconate [periplasm] + H+ [periplasm] <=> D-Gluconate [cytosol] + H+ [cytosol]
   Genes: gntU [ECO26_4525] or gntT [ECO26_4503]

124. D-glucarate transport via proton symport, reversible (periplasm) (GLCRt2rpp)
   D-Glucarate [periplasm] + H+ [periplasm] <=> D-Glucarate [cytosol] + H+ [cytosol]
   Genes: garP [ECO26_4230] or gudP [ECO26_3859]

125. D-galactonate transport via proton symport (periplasm) (GALCTNt2pp)
   D-Galactonate [periplasm] + H+ [periplasm] => D-Galactonate [cytosol] + H+ [cytosol]
   Genes: dgoT [ECO26_4891]

126. D-galactarte transport via proton symport, reversible (periplasm) (GALCTt2rpp)
   D-Galactarate [periplasm] + H+ [periplasm] <=> D-Galactarate [cytosol] + H+ [cytosol]
   Genes: gudP [ECO26_3859] or garP [ECO26_4230]

127. D-glucuronate transport via proton symport, reversible (periplasm) (GLCURt2rpp)
   D-Glucuronate [periplasm] + H+ [periplasm] <=> D-Glucuronate [cytosol] + H+ [cytosol]
   Genes: kdgT [ECO26_4675] or exuT [ECO26_4196]

128. D-glucose transport via ABC system (periplasm) (GLCabcpp), EC 3.6.3.17
   ATP [cytosol] + D-Glucose [periplasm] + H2O [cytosol] => ADP [cytosol] + D-Glucose [cytosol] + H+ [cytosol] + Phosphate [cytosol]
   Genes: mglA [ECO26_3061] and mglB [ECO26_3062] and mglC [ECO26_3060]

129. D-glucose transport via PEP:Pyr PTS (periplasm) (GLCptspp)
   D-Glucose [periplasm] + Phosphoenolpyruvate [cytosol] => D-Glucose 6-phosphate [cytosol] + Pyruvate [cytosol]
   Genes: (crr [ECO26_3470] and malX [ECO26_2349] and ptsH [ECO26_3468] and ptsI [ECO26_3469]) or (crr [ECO26_3470] and ptsG [ECO26_1434] and ptsH [ECO26_3468] and ptsI [ECO26_3469]) or (manX [ECO26_2587] and manY [ECO26_2588] and manZ [ECO26_2589] and ptsH [ECO26_3468] and ptsI [ECO26_3469])

130. D-glucose transport in via proton symport (periplasm) (GLCt2pp)
   D-Glucose [periplasm] + H+ [periplasm] => D-Glucose [cytosol] + H+ [cytosol]
   Genes: galP [ECO26_4042]

131. L-glutamine transport via ABC system (periplasm) (GLNabcpp), EC 3.6.3.21
   ATP [cytosol] + L-Glutamine [periplasm] + H2O [cytosol] => ADP [cytosol] + L-Glutamine [cytosol] + H+ [cytosol] + Phosphate [cytosol]
   Genes: glnH [ECO26_0938] and glnP [ECO26_0937] and glnQ [ECO26_0936]

132. Glycerol transport via channel (periplasm) (GLYCtpp)
   Glycerol [cytosol] <=> Glycerol [periplasm]
   Genes: glpF [ECO26_4658] (can also be spontaneous)

133. Glycine transport in via proton symport (periplasm) (GLYt2pp_copy1)
   Glycine [periplasm] + H+ [periplasm] => Glycine [cytosol] + H+ [cytosol]
   Genes: cycA [ECO26_5376] or yeaV [ECO26_2570]

134. Glycine transport in via proton symport (periplasm) (GLYt2pp_copy2)
   Glycine [periplasm] + H+ [periplasm] <=> Glycine [cytosol] + H+ [cytosol]

135. D-cysteine uptake via ABC system (periplasm) (CYSDabcpp)
   ATP [cytosol] + D-Cysteine [periplasm] + H2O [cytosol] => ADP [cytosol] + D-Cysteine [cytosol] + H+ [cytosol] + Phosphate [cytosol]

136. Glycine transport in via sodium symport (periplasm) (GLYt4pp)
   Glycine [periplasm] + Sodium [periplasm] => Glycine [cytosol] + Sodium [cytosol]
   Genes: yaaJ [ECO26_0007]

137. L-glutamate transport via ABC system (periplasm) (GLUabcpp), EC 3.6.3.21
   ATP [cytosol] + L-Glutamate [periplasm] + H2O [cytosol] => ADP [cytosol] + L-Glutamate [cytosol] + H+ [cytosol] + Phosphate [cytosol]
   Genes: gltI [ECO26_0730] and gltJ [ECO26_0729] and gltK [ECO26_0728] and gltL [ECO26_0727]

138. 4-aminobutyrate/glutamate antiport (periplasm) (GLUABUTt7pp)
   4-Aminobutanoate [cytosol] + L-Glutamate [periplasm] <=> 4-Aminobutanoate [periplasm] + L-Glutamate [cytosol]
   Genes: gadC [ECO26_2090]

139. 4-aminobutyrate transport in via proton symport (periplasm) (ABUTt2pp)
   4-Aminobutanoate [periplasm] + H+ [periplasm] => 4-Aminobutanoate [cytosol] + H+ [cytosol]
   Genes: gabP [ECO26_3732]

140. L-glutamate transport via proton symport, reversible (periplasm) (GLUt2rpp)
   L-Glutamate [periplasm] + H+ [periplasm] <=> L-Glutamate [cytosol] + H+ [cytosol]
   Genes: gltP [ECO26_5195]

141. Na+/glutamate symport (periplasm) (GLUt4pp)
   L-Glutamate [periplasm] + Sodium [periplasm] => L-Glutamate [cytosol] + Sodium [cytosol]
   Genes: gltS [ECO26_4946]

142. Glyceraldehyde facilitated diffusion (periplasm) (GLYALDtpp)
   D-Glyceraldehyde [periplasm] <=> D-Glyceraldehyde [cytosol]
   Genes: glpF [ECO26_4658]

143. Glycine betaine transport via ABC system (periplasm) (GLYBabcpp)
   ATP [cytosol] + Glycine betaine [periplasm] + H2O [cytosol] => ADP [cytosol] + Glycine betaine [cytosol] + H+ [cytosol] + Phosphate [cytosol]
   Genes: yehW [ECO26_3041] and yehX [ECO26_3042] and yehY [ECO26_3043] and yehZ [ECO26_3044]

144. Glycine betaine transport via proton symport (periplasm) (GLYBt2pp_copy1)
   Glycine betaine [periplasm] + H+ [periplasm] => Glycine betaine [cytosol] + H+ [cytosol]
   Genes: yeaV [ECO26_2570] or proP [ECO26_5223]

145. Sn-Glycerol 2-phosphate transport via ABC system (periplasm) (GLYC2Pabcpp)
   ATP [cytosol] + Glycerol 2-phosphate [periplasm] + H2O [cytosol] => ADP [cytosol] + Glycerol 2-phosphate [cytosol] + H+ [cytosol] + Phosphate [cytosol]
   Genes: ugpA [ECO26_4539] and ugpB [ECO26_4540] and ugpC [ECO26_4537] and ugpE [ECO26_4538]

146. Sn-Glycerol 3-phosphate transport via ABC system (periplasm) (GLYC3Pabcpp), EC 3.6.3.20
   ATP [cytosol] + Glycerol 3-phosphate [periplasm] + H2O [cytosol] => ADP [cytosol] + Glycerol 3-phosphate [cytosol] + H+ [cytosol] + Phosphate [cytosol]
   Genes: ugpA [ECO26_4539] and ugpB [ECO26_4540] and ugpC [ECO26_4537] and ugpE [ECO26_4538]

147. Glycerol-3-phosphate : phosphate antiporter (periplasm) (GLYC3Pt6pp)
   Glycerol 3-phosphate [periplasm] + Phosphate [cytosol] => Glycerol 3-phosphate [cytosol] + Phosphate [periplasm]
   Genes: glpT [ECO26_3233]

148. D-glycerate transport via proton symport, reversible (periplasm) (GLYCAt2rpp)
   (R)-Glycerate [periplasm] + H+ [periplasm] <=> (R)-Glycerate [cytosol] + H+ [cytosol]
   Genes: gudP [ECO26_3859] or garP [ECO26_4230]

149. Guanosine transport in via proton symport (periplasm) (GSNt2pp)
   Guanosine [periplasm] + H+ [periplasm] => Guanosine [cytosol] + H+ [cytosol]
   Genes: nupG [ECO26_4066]

150. Glycolate transport via proton symport, reversible (periplasm) (GLYCLTt2rpp)
   Glycolate [periplasm] + H+ [periplasm] <=> Glycolate [cytosol] + H+ [cytosol]
   Genes: lldP [ECO26_4994]

151. Glycolate transport via sodium symport (periplasm) (GLYCLTt4pp)
   Glycolate [periplasm] + Sodium [periplasm] => Glycolate [cytosol] + Sodium [cytosol]
   Genes: actP [ECO26_5185]

152. H2O transport via diffusion (periplasm) (H2Otpp)
   H2O [periplasm] <=> H2O [cytosol]
   Genes: aqpZ [ECO26_1002] (can also be spontaneous)

153. H2s transport (periplasm) (H2St1pp)
   Hydrogen sulfide [cytosol] => Hydrogen sulfide [periplasm]
   Genes: none (spontaneous)

154. Hydrogen transport diffusion (periplasm) (H2tpp)
   Hydrogen [periplasm] <=> Hydrogen [cytosol]
   Genes: none (spontaneous)

155. Guanine transport in via proton symport (periplasm) (GUAt2pp)
   Guanine [periplasm] + H+ [periplasm] => Guanine [cytosol] + H+ [cytosol]
   Genes: yicE [ECO26_4945]

156. 3-hydroxycinnamic acid transport via proton symport, reversible (periplasm) (HCINNMt2rpp)
   3-hydroxycinnamic acid [periplasm] + H+ [periplasm] <=> 3-hydroxycinnamic acid [cytosol] + H+ [cytosol]
   Genes: mhpT [ECO26_0389]

157. Hypoxanthine transport (periplasm) (HYXNtpp)
   Hypoxanthine [periplasm] <=> Hypoxanthine [cytosol]

158. L-histidine transport via ABC system (periplasm) (HISabcpp), EC 3.6.3.21
   ATP [cytosol] + H2O [cytosol] + L-Histidine [periplasm] => ADP [cytosol] + H+ [cytosol] + L-Histidine [cytosol] + Phosphate [cytosol]
   Genes: hisJ [ECO26_3297] and hisM [ECO26_3295] and hisP [ECO26_3294] and hisQ [ECO26_3296]

159. L-histidine reversible transport via proton symport (periplasm) (HISt2rpp)
   H+ [periplasm] + L-Histidine [periplasm] <=> H+ [cytosol] + L-Histidine [cytosol]
   Genes: aroP [ECO26_0114]

160. L-homoserineserine efflux via proton symport (HOMt2pp)
   H+ [periplasm] + L-Homoserine [cytosol] => H+ [cytosol] + L-Homoserine [periplasm]
   Genes: rhtA [ECO26_0940] or rhtB [ECO26_4761]

161. 3-(3-hydroxyphenyl)propionate transport via proton symport, reversible (periplasm) (HPPPNt2rpp)
   3-(3-hydroxy-phenyl)propionate [periplasm] + H+ [periplasm] <=> 3-(3-hydroxy-phenyl)propionate [cytosol] + H+ [cytosol]
   Genes: mhpT [ECO26_0389]

162. L-isoleucine transport via ABC system (periplasm) (ILEabcpp)
   ATP [cytosol] + H2O [cytosol] + L-Isoleucine [periplasm] => ADP [cytosol] + H+ [cytosol] + L-Isoleucine [cytosol] + Phosphate [cytosol]
   Genes: livF [ECO26_4541] and livG [ECO26_4542] and livH [ECO26_4544] and livJ [ECO26_4547] and livM [ECO26_4543]

163. L-isoleucine reversible transport via proton symport (periplasm) (ILEt2rpp)
   H+ [periplasm] + L-Isoleucine [periplasm] <=> H+ [cytosol] + L-Isoleucine [cytosol]
   Genes: brnQ [ECO26_0433]

164. Indole transport via proton symport, reversible (periplasm) (INDOLEt2rpp)
   H+ [periplasm] + Indole [periplasm] <=> H+ [cytosol] + Indole [cytosol]
   Genes: mtr [ECO26_4267]

165. Na+/myo-inositol symporter (periplasm) (INOSTt4pp)
   Myo-Inositol [periplasm] + Sodium [periplasm] => Myo-Inositol [cytosol] + Sodium [cytosol]
   Genes: yidK [ECO26_4903]

166. Isethionate transport via ABC system (periplasm) (ISETACabcpp)
   ATP [cytosol] + H2O [cytosol] + Isethionic acid [periplasm] => ADP [cytosol] + H+ [cytosol] + Isethionic acid [cytosol] + Phosphate [cytosol]
   Genes: (tauA [ECO26_0398] and tauB [ECO26_0399] and tauC [ECO26_0400]) or (ssuA [ECO26_1063] and ssuB [ECO26_1060] and ssuC [ECO26_1061])

167. Lipoate transport via proton symport (periplasm) (LIPOt2pp)
   H+ [periplasm] + Lipoate [periplasm] => H+ [cytosol] + Lipoate [cytosol]

168. Inosine transport in via proton symport (periplasm) (INSt2pp_copy1)
   H+ [periplasm] + Inosine [periplasm] => H+ [cytosol] + Inosine [cytosol]
   Genes: nupG [ECO26_4066]

169. Inosine transport in via proton symport (periplasm) (INSt2pp_copy2)
   H+ [periplasm] + Inosine [periplasm] <=> H+ [cytosol] + Inosine [cytosol]
   Genes: xapB [ECO26_3458]

170. KDO(2)-lipid IV A transport via ABC system (periplasm) (K2L4Aabcpp)
   ATP [cytosol] + H2O [cytosol] + KDO(2)-lipid IV(A) [cytosol] => ADP [cytosol] + H+ [cytosol] + KDO(2)-lipid IV(A) [periplasm] + Phosphate [cytosol]
   Genes: msbA [ECO26_1040]

171. L-Lyxose transport via proton symport (periplasm) (LYXt2pp)
   H+ [periplasm] + L-Lyxose [periplasm] => H+ [cytosol] + L-Lyxose [cytosol]
   Genes: rhaT [ECO26_4677]

172. D-Malate transport via proton symport (2 H) (periplasm) (MALDt2_2pp)
   2 H+ [periplasm] + D-Malate [periplasm] => 2 H+ [cytosol] + D-Malate [cytosol]
   Genes: dctA [ECO26_4618]

173. Maltohexaose transport via ABC system (periplasm) (MALTHXabcpp)
   ATP [cytosol] + H2O [cytosol] + Maltohexaose [periplasm] => ADP [cytosol] + H+ [cytosol] + Maltohexaose [cytosol] + Phosphate [cytosol]
   Genes: malE [ECO26_5149] and malF and malG and malK [ECO26_5150]

174. Maltopentaose transport via ABC system (periplasm) (MALTPTabcpp)
   ATP [cytosol] + H2O [cytosol] + Maltopentaose [periplasm] => ADP [cytosol] + H+ [cytosol] + Maltopentaose [cytosol] + Phosphate [cytosol]
   Genes: malE [ECO26_5149] and malF and malG and malK [ECO26_5150]

175. Maltotriose transport via ABC system (periplasm) (MALTTRabcpp), EC 3.6.3
   ATP [cytosol] + H2O [cytosol] + Maltotriose [periplasm] => ADP [cytosol] + H+ [cytosol] + Maltotriose [cytosol] + Phosphate [cytosol]
   Genes: malE [ECO26_5149] and malF and malG and malK [ECO26_5150]

176. Maltotetraose transport via ABC system (periplasm) (MALTTTRabcpp), EC 3.6.3
   ATP [cytosol] + H2O [cytosol] + Maltotetraose [periplasm] => ADP [cytosol] + H+ [cytosol] + Maltotetraose [cytosol] + Phosphate [cytosol]
   Genes: malE [ECO26_5149] and malF and malG and malK [ECO26_5150]

177. Maltose transport via ABC system (periplasm) (MALTabcpp), EC 3.6.3.19
   ATP [cytosol] + H2O [cytosol] + Maltose [periplasm] => ADP [cytosol] + H+ [cytosol] + Maltose [cytosol] + Phosphate [cytosol]
   Genes: malE [ECO26_5149] and malF and malG and malK [ECO26_5150]

178. Maltose transport via PEP:Pyr PTS (periplasm) (MALTptspp)
   Maltose [periplasm] + Phosphoenolpyruvate [cytosol] => Maltose 6'-phosphate [cytosol] + Pyruvate [cytosol]
   Genes: crr [ECO26_3470] and malX [ECO26_2349] and ptsH [ECO26_3468] and ptsI [ECO26_3469]

179. Mannose-6-phosphate transport via phosphate antiport (periplasm) (MAN6Pt6_2pp)
   D-Mannose 6-phosphate [periplasm] + 2 Phosphate [cytosol] => D-Mannose 6-phosphate [cytosol] + 2 Phosphate [periplasm]
   Genes: uhpT [ECO26_4917]

180. 2-O-alpha-mannosyl-D-glycerate transport via PEP:Pyr PTS (periplasm) (MANGLYCptspp)
   2(alpha-D-Mannosyl)-D-glycerate [periplasm] + Phosphoenolpyruvate [cytosol] => 2(alpha-D-Mannosyl-6-phosphate)-D-glycerate [cytosol] + Pyruvate [cytosol]
   Genes: mngA [ECO26_0791] and ptsH [ECO26_3468] and ptsI [ECO26_3469]

181. D-mannose transport via PEP:Pyr PTS (periplasm) (MANptspp)
   D-Mannose [periplasm] + Phosphoenolpyruvate [cytosol] => D-Mannose 6-phosphate [cytosol] + Pyruvate [cytosol]
   Genes: manX [ECO26_2587] and manY [ECO26_2588] and manZ [ECO26_2589] and ptsH [ECO26_3468] and ptsI [ECO26_3469]

182. Methanol reversible transport via diffusion (periplasm) (MEOHtrpp)
   Methanol [periplasm] <=> Methanol [cytosol]
   Genes: none (spontaneous)

183. D-methionine transport via ABC system (periplasm) (METDabcpp)
   ATP [cytosol] + H2O [cytosol] + D-Methionine [periplasm] => ADP [cytosol] + H+ [cytosol] + D-Methionine [cytosol] + Phosphate [cytosol]
   Genes: metI [ECO26_0203] and metN [ECO26_0204] and metQ [ECO26_0202]

184. L-methionine S-oxide transport via ABC system (periplasm) (METSOX1abcpp)
   ATP [cytosol] + H2O [cytosol] + L-Methionine Sulfoxide [periplasm] => ADP [cytosol] + H+ [cytosol] + L-Methionine Sulfoxide [cytosol] + Phosphate [cytosol]

185. L-methionine R-oxide transport via ABC system (periplasm) (METSOX2abcpp)
   ATP [cytosol] + H2O [cytosol] + L-methionine-R-sulfoxide [periplasm] => ADP [cytosol] + H+ [cytosol] + L-methionine-R-sulfoxide [cytosol] + Phosphate [cytosol]

186. Mannitol transport via PEP:Pyr PTS (periplasm) (MNLptspp)
   D-Mannitol [periplasm] + Phosphoenolpyruvate [cytosol] => D-Mannitol 1-phosphate [cytosol] + Pyruvate [cytosol]
   Genes: mtlA [ECO26_5001] and ptsH [ECO26_3468] and ptsI [ECO26_3469]

187. Manganese (Mn+2) transport in via proton symport (periplasm) (MNt2pp)
   H+ [periplasm] + Manganese [periplasm] => H+ [cytosol] + Manganese [cytosol]
   Genes: mntH [ECO26_3451]

188. L-methionine transport via ABC system (periplasm) (METabcpp)
   ATP [cytosol] + H2O [cytosol] + L-Methionine [periplasm] => ADP [cytosol] + H+ [cytosol] + L-Methionine [cytosol] + Phosphate [cytosol]
   Genes: metI [ECO26_0203] and metN [ECO26_0204] and metQ [ECO26_0202]

189. L-lactate reversible transport via proton symport (periplasm) (L_LACt2rpp)
   H+ [periplasm] + L-Lactate [periplasm] <=> H+ [cytosol] + L-Lactate [cytosol]
   Genes: lldP [ECO26_4994]

190. Methanesulfonate transport via ABC system (periplasm) (MSO3abcpp)
   ATP [cytosol] + H2O [cytosol] + Methanesulfonate [periplasm] => ADP [cytosol] + H+ [cytosol] + Methanesulfonate [cytosol] + Phosphate [cytosol]
   Genes: ssuA [ECO26_1063] and ssuB [ECO26_1060] and ssuC [ECO26_1061]

191. Nicotinic acid uptake (periplasm) (NACtpp)
   Nicotinate [periplasm] => Nicotinate [cytosol]

192. L-alanyl-D-glutamate transport in via proton symport (periplasm) (LALADGLUtpp)
   L-alanine-D-glutamate [periplasm] + H+ [periplasm] => L-alanine-D-glutamate [cytosol] + H+ [cytosol]
   Genes: ydgR [ECO26_2363] or yhiP [ECO26_4583] or yjdL [ECO26_5242] or ybgH [ECO26_0770]

193. NMN permease (periplasm) (NMNPtpp)
   NMN [periplasm] => NMN [cytosol]
   Genes: pnuC [ECO26_0805]

194. L-alanyl-L-glutamate transport in via proton symport (periplasm) (LALALGLUtpp)
   L-alanine-L-glutamate [periplasm] + H+ [periplasm] => L-alanine-L-glutamate [cytosol] + H+ [cytosol]
   Genes: ydgR [ECO26_2363] or yhiP [ECO26_4583] or yjdL [ECO26_5242] or ybgH [ECO26_0770]

195. NMN transport via NMN glycohydrolase (periplasm) (NMNt7pp), EC 3.2.2.14
   H2O [cytosol] + NMN [periplasm] => H+ [cytosol] + Nicotinamide [cytosol] + Alpha-D-Ribose 5-phosphate [cytosol]

196. Phosphatidate transport via ABC system (n-C12:0, periplasm) (PA120abcpp)
   ATP [cytosol] + H2O [cytosol] + 1,2-didodecanoyl-sn-glycerol 3-phosphate [cytosol] => ADP [cytosol] + H+ [cytosol] + 1,2-didodecanoyl-sn-glycerol 3-phosphate [periplasm] + Phosphate [cytosol]
   Genes: msbA [ECO26_1040]

197. Phosphatidate transport via ABC system (n-C14:0, periplasm) (PA140abcpp)
   ATP [cytosol] + H2O [cytosol] + 1,2-ditetradecanoyl-sn-glycerol 3-phosphate [cytosol] => ADP [cytosol] + H+ [cytosol] + 1,2-ditetradecanoyl-sn-glycerol 3-phosphate [periplasm] + Phosphate [cytosol]
   Genes: msbA [ECO26_1040]

198. Phosphatidate transport via ABC system (n-C14:1, periplasm) (PA141abcpp)
   ATP [cytosol] + H2O [cytosol] + 1,2-ditetradec-7-enoyl-sn-glycerol 3-phosphate [cytosol] => ADP [cytosol] + H+ [cytosol] + 1,2-ditetradec-7-enoyl-sn-glycerol 3-phosphate [periplasm] + Phosphate [cytosol]
   Genes: msbA [ECO26_1040]

199. Phosphatidate transport via ABC system (n-C16:0, periplasm) (PA160abcpp)
   ATP [cytosol] + H2O [cytosol] + 1,2-dihexadecanoyl-sn-glycerol 3-phosphate [cytosol] => ADP [cytosol] + H+ [cytosol] + 1,2-dihexadecanoyl-sn-glycerol 3-phosphate [periplasm] + Phosphate [cytosol]
   Genes: msbA [ECO26_1040]

200. Phosphatidate transport via ABC system (n-C16:1, periplasm) (PA161abcpp)
   ATP [cytosol] + H2O [cytosol] + 1,2-dihexadec-9-enoyl-sn-glycerol 3-phosphate [cytosol] => ADP [cytosol] + H+ [cytosol] + 1,2-dihexadec-9-enoyl-sn-glycerol 3-phosphate [periplasm] + Phosphate [cytosol]
   Genes: msbA [ECO26_1040]

201. Phosphatidate transport via ABC system (n-C18:0, periplasm) (PA180abcpp)
   ATP [cytosol] + H2O [cytosol] + 1,2-dioctadecanoyl-sn-glycerol 3-phosphate [cytosol] => ADP [cytosol] + H+ [cytosol] + 1,2-dioctadecanoyl-sn-glycerol 3-phosphate [periplasm] + Phosphate [cytosol]
   Genes: msbA [ECO26_1040]

202. Phosphatidate transport via ABC system (n-C18:1, periplasm) (PA181abcpp)
   ATP [cytosol] + H2O [cytosol] + 1,2-dioctadec-11-enoyl-sn-glycerol 3-phosphate [cytosol] => ADP [cytosol] + H+ [cytosol] + 1,2-dioctadec-11-enoyl-sn-glycerol 3-phosphate [periplasm] + Phosphate [cytosol]
   Genes: msbA [ECO26_1040]

203. Phenylacetaldehyde reversible transport via proton symport (periplasm) (PACALDt2rpp)
   H+ [periplasm] + Phenylacetaldehyde [periplasm] <=> H+ [cytosol] + Phenylacetaldehyde [cytosol]

204. Orotate transport via proton symport (2 H) (periplasm) (OROTt2_2pp)
   2 H+ [periplasm] + Orotate [periplasm] => 2 H+ [cytosol] + Orotate [cytosol]
   Genes: dctA [ECO26_4618]

205. Phosphatidylethanolamine transport via ABC system (n-C12:0, periplasm) (PE120abcpp)
   ATP [cytosol] + H2O [cytosol] + Phosphatidylethanolamine (didodecanoyl, n-C12:0) [cytosol] => ADP [cytosol] + H+ [cytosol] + Phosphatidylethanolamine (didodecanoyl, n-C12:0) [periplasm] + Phosphate [cytosol]
   Genes: msbA [ECO26_1040]

206. Phosphatidylethanolamine transport via ABC system (n-C14:0, periplasm) (PE140abcpp)
   ATP [cytosol] + H2O [cytosol] + Phosphatidylethanolamine (ditetradecanoyl, n-C14:0) [cytosol] => ADP [cytosol] + H+ [cytosol] + Phosphatidylethanolamine (ditetradecanoyl, n-C14:0) [periplasm] + Phosphate [cytosol]
   Genes: msbA [ECO26_1040]

207. Phosphatidylethanolamine transport via ABC system (n-C14:1, periplasm) (PE141abcpp)
   ATP [cytosol] + H2O [cytosol] + Phosphatidylethanolamine (ditetradec-7-enoyl, n-C14:1) [cytosol] => ADP [cytosol] + H+ [cytosol] + Phosphatidylethanolamine (ditetradec-7-enoyl, n-C14:1) [periplasm] + Phosphate [cytosol]
   Genes: msbA [ECO26_1040]

208. Phosphatidylethanolamine transport via ABC system (n-C16:0, periplasm) (PE160abcpp)
   ATP [cytosol] + H2O [cytosol] + Phosphatidylethanolamine (dihexadecanoyl, n-C16:0) [cytosol] => ADP [cytosol] + H+ [cytosol] + Phosphatidylethanolamine (dihexadecanoyl, n-C16:0) [periplasm] + Phosphate [cytosol]
   Genes: msbA [ECO26_1040]

209. Phosphatidylethanolamine transport via ABC system (n-C16:1, periplasm) (PE161abcpp)
   ATP [cytosol] + H2O [cytosol] + Phosphatidylethanolamine (dihexadec-9enoyl, n-C16:1) [cytosol] => ADP [cytosol] + H+ [cytosol] + Phosphatidylethanolamine (dihexadec-9enoyl, n-C16:1) [periplasm] + Phosphate [cytosol]
   Genes: msbA [ECO26_1040]

210. Phosphatidylethanolamine transport via ABC system (n-C18:0, periplasm) (PE180abcpp)
   ATP [cytosol] + H2O [cytosol] + Phosphatidylethanolamine (dioctadecanoyl, n-C18:0) [cytosol] => ADP [cytosol] + H+ [cytosol] + Phosphatidylethanolamine (dioctadecanoyl, n-C18:0) [periplasm] + Phosphate [cytosol]
   Genes: msbA [ECO26_1040]

211. Phosphatidylethanolamine transport via ABC system (n-C18:1, periplasm) (PE181abcpp)
   ATP [cytosol] + H2O [cytosol] + Phosphatidylethanolamine (dioctadec-11-enoyl, n-C18:1) [cytosol] => ADP [cytosol] + H+ [cytosol] + Phosphatidylethanolamine (dioctadec-11-enoyl, n-C18:1) [periplasm] + Phosphate [cytosol]
   Genes: msbA [ECO26_1040]

212. L-leucine transport via ABC system (periplasm) (LEUabcpp)
   ATP [cytosol] + H2O [cytosol] + L-Leucine [periplasm] => ADP [cytosol] + H+ [cytosol] + L-Leucine [cytosol] + Phosphate [cytosol]
   Genes: (livF [ECO26_4541] and livG [ECO26_4542] and livH [ECO26_4544] and livJ [ECO26_4547] and livM [ECO26_4543]) or (livF [ECO26_4541] and livG [ECO26_4542] and livH [ECO26_4544] and livK [ECO26_4545] and livM [ECO26_4543])

213. L-leucine reversible transport via proton symport (periplasm) (LEUt2rpp)
   H+ [periplasm] + L-Leucine [periplasm] <=> H+ [cytosol] + L-Leucine [cytosol]
   Genes: brnQ [ECO26_0433]

214. Phosphatidylglycerol transport via ABC system (n-C12:0, periplasm) (PG120abcpp)
   ATP [cytosol] + H2O [cytosol] + Phosphatidylglycerol (didodecanoyl, n-C12:0) [cytosol] => ADP [cytosol] + H+ [cytosol] + Phosphatidylglycerol (didodecanoyl, n-C12:0) [periplasm] + Phosphate [cytosol]
   Genes: msbA [ECO26_1040]

215. Phosphatidylglycerol transport via ABC system (n-C14:0, periplasm) (PG140abcpp)
   ATP [cytosol] + H2O [cytosol] + Phosphatidylglycerol (ditetradecanoyl, n-C14:0) [cytosol] => ADP [cytosol] + H+ [cytosol] + Phosphatidylglycerol (ditetradecanoyl, n-C14:0) [periplasm] + Phosphate [cytosol]
   Genes: msbA [ECO26_1040]

216. Phosphatidylglycerol transport via ABC system (n-C14:1, periplasm) (PG141abcpp)
   ATP [cytosol] + H2O [cytosol] + Phosphatidylglycerol (ditetradec-7-enoyl, n-C14:1) [cytosol] => ADP [cytosol] + H+ [cytosol] + Phosphatidylglycerol (ditetradec-7-enoyl, n-C14:1) [periplasm] + Phosphate [cytosol]
   Genes: msbA [ECO26_1040]

217. Phosphatidylglycerol transport via ABC system (n-C16:0, periplasm) (PG160abcpp)
   ATP [cytosol] + H2O [cytosol] + Phosphatidylglycerol (dihexadecanoyl, n-C16:0) [cytosol] => ADP [cytosol] + H+ [cytosol] + Phosphatidylglycerol (dihexadecanoyl, n-C16:0) [periplasm] + Phosphate [cytosol]
   Genes: msbA [ECO26_1040]

218. Phosphatidylglycerophosphate transport via ABC system (n-C12:0, periplasm) (PGP120abcpp)
   ATP [cytosol] + H2O [cytosol] + Phosphatidylglycerophosphate (didodecanoyl, n-C12:0) [cytosol] => ADP [cytosol] + H+ [cytosol] + Phosphatidylglycerophosphate (didodecanoyl, n-C12:0) [periplasm] + Phosphate [cytosol]
   Genes: msbA [ECO26_1040]